One subsystem of iCHOv1_DG44, a genome-scale metabolic model of Cricetulus griseus: 12 reactions and 13 genes.
The model file names no subsystems; reactions are grouped by the subsystem or pathway that their identifiers have in BiGG, VMH, KEGG or MetaCyc, so a group may be only a fragment of its pathway.

reaction | equation | compartment | EC | gene rule | PMID
Fatty-acid-CoA thioesterase (octadecanoate) | H2O + Stearoyl-CoA (n-C18:0CoA) => CoA + H+ + Octadecanoate (n-C18:0) | cytosol | 3.1.2.2 | LOC100773433 | -
Myo-inositol 1-phosphatase | H2O + 1D-myo-Inositol 1-phosphate => Myo-Inositol + Phosphate | cytosol | 3.1.3.25 | Impa2 or Impa1 | -
Fatty-acyl-ACP hydrolase | Dodecanoyl-ACP (n-C12:0ACP) + H2O => Acyl carrier protein + Dodecanoate (n-C12:0) + H+ | cytosol | 3.1.2.21 | Fasn or Olah | -
Fatty-acyl-ACP hydrolase | H2O + Myristoyl-ACP (n-C14:0ACP) => Acyl carrier protein + H+ + Tetradecanoate (n-C14:0) | cytosol | 3.1.2.14 | Fasn | -
Fatty-acyl-ACP hydrolase | H2O + Palmitoyl-ACP (n-C16:0ACP) => Acyl carrier protein + H+ + Hexadecanoate (n-C16:0) | cytosol | 3.1.2.14 | Fasn | -
UTP-glucose-1-phosphate uridylyltransferase (irreversible) | D-Glucose 1-phosphate + H+ + UTP <=> Diphosphate + UDPglucose | cytosol | 2.7.7.9, 2.7.7.64 | Ugp2 | -
UDPglucose 6-dehydrogenase | H2O + 2 NAD+ + UDPglucose => 3 H+ + 2 NADH + UDP-D-glucuronate | cytosol | 1.1.1.22 | LOC100767827 | -
Glutamine-fructose-6-phosphate transaminase | D-Fructose 6-phosphate + L-Glutamine => D-Glucosamine 6-phosphate + L-Glutamate | cytosol | 2.6.1.16 | Gfpt2 | -
Mannose-1-phosphate guanylyltransferase (GDP) | GDP + H+ + D-Mannose 1-phosphate => GDP-D-mannose + Phosphate | cytosol | 2.7.7.22 | Gmppa or Gmppb | -
GDP-D-mannose dehydratase | GDP-D-mannose => GDP-4-dehydro-6-deoxy-D-mannose + H2O | cytosol | 4.2.1.47 | Gmds | -
UDP-N-acetylglucosamine diphosphorylase | N-Acetyl-D-glucosamine 1-phosphate + H+ + UTP => Diphosphate + UDP-N-acetyl-D-glucosamine | cytosol | 2.7.7.23 | Uap1 or Uap1l1 | -
Fatty-acid-CoA thioesterase (octadecenoate) | H2O + Octadecenoyl-CoA (n-C18:1CoA) => CoA + H+ + Octadecenoate (n-C18:1) | cytosol | - | - | -

Subsystem: Cell Envelope Biosynthesis